{c} in Parageobacillus thermoglucosidasius
Subsystem of Parageobacillus thermoglucosidasius NCIMB 11955 genome-scale model (BioModels BIOMD0000001084), a genome-scale metabolic model of Parageobacillus thermoglucosidasius. It holds 1 reaction and 1 gene.

1. phosphoenolpyruvate-protein phosphotransferase (PROPIRE)
   Phosphoenolpyruvate + prohis ⇌ Pyruvate + Protein N(pi)-phospho-L-histidine  (cytosol)
   Genes: RTMO06126
   KEGG R02628